hsa-miR-6824-5p
Homo sapiens, miRTarBase

Content: experimentally tested microRNA to target interactions; genes are those of the organism named

Weak evidence from HITS-CLIP, PMID 19536157 (1):
OGG1

Weak evidence from HITS-CLIP, PMID 22927820 (1):
PKD1

Weak evidence from HITS-CLIP, PMID 23313552 (2):
SRSF2, H3C2

Weak evidence from HITS-CLIP, PMID 23824327 (3):
- TMCC2 (transmembrane and coiled-coil domain family 2)
- STK17A (serine/threonine kinase 17a)
- MTG2 (mitochondrial ribosome associated GTPase 2)

Weak evidence from HITS-CLIP, PMID 24906430 (2):
CHST11, TREML2

Weak evidence from PAR-CLIP, PMID 20371350 (2):
SOX4, LIPG

Weak evidence from PAR-CLIP, PMID 21572407 (2):
- ATXN7L3B (ataxin 7 like 3B)
- HBP1 (HMG-box transcription factor 1)

Weak evidence from PAR-CLIP, PMID 22012620 (1):
- MTA3 (metastasis associated 1 family member 3)

Weak evidence from PAR-CLIP, PMID 23446348 (1):
GATAD2B

Weak evidence from PAR-CLIP, PMID 23592263 (17):
NAA50 UPK2 SREBF2 APEX1 ZNF875 TNPO2 SETD5 KCND1 ERG28 G3BP1 METTL6 MSN RASGRP3 ZNF689 AMER1 HMGA1 RNF41

Weak evidence from PAR-CLIP, PMID 24398324 (1):
- VPS4A (vacuolar protein sorting 4 homolog A)

Weak evidence from PAR-CLIP, PMID 26701625 (13):
- GDI1 (GDP dissociation inhibitor 1)
- KDM6B (lysine demethylase 6B)
- SLC16A3 (solute carrier family 16 member 3)
- LARP1 (La ribonucleoprotein 1, translational regulator)
- C10orf95 (chromosome 10 open reading frame 95)
- HNRNPC (heterogeneous nuclear ribonucleoprotein C)
- HSP90B1 (heat shock protein 90 beta family member 1)
- RNF40 (ring finger protein 40)
- UBE2D3 (ubiquitin conjugating enzyme E2 D3)
- PTPN9 (protein tyrosine phosphatase non-receptor type 9)
- GLIS2 (GLIS family zinc finger 2)
- AGAP1 (ArfGAP with GTPase domain, ankyrin repeat and PH domain 1)
- ELFN2 (extracellular leucine rich repeat and fibronectin type III domain containing 2)

Weak evidence from PAR-CLIP, PMID 27292025 (4):
- MDK (midkine)
- IPO7 (importin 7)
- ZNF423 (zinc finger protein 423)
- PIP4P1 (phosphatidylinositol-4,5-bisphosphate 4-phosphatase 1)
